Pathway figure: miR-23b and tretinoin, which was associated with this miRNA in thyroid cancer, shared the common target genes, ALDH1A1 and ALDH1A2
Paper: Identification of links between small molecules and miRNAs in human cancers based on transcriptional responses. Wei Jiang, et al. Sci Rep. 2012;2:282. PMC3282946, F4
Possible Homo sapiens genes, matched automatically to the figure's text: MTOR, IDE, HIF1A, RHEB, TSC2, EIF4E, BRAF, BDNF, TRA, TNF, TRAF2, FAS, DAXX, MAX, CD14, TAB2

Caption: (a) miR-23b and tretinoin, which was associated with this miRNA in thyroid cancer, shared the common target genes, ALDH1A1 and ALDH1A2. (b) The MAPK signaling pathway that was enriched with the common targets of miR-19a, miR-19b and miR-23b. The red nodes represented these common targets. (c) The mTOR signaling pathway that was enriched with the common targets of miR-19a, miR-19b and miR-23b. The red nodes represented these common targets.
